Curated lipid reactions of one Mycobacterium tuberculosis H37Rv enzyme (SwissLipids):

- O2 + cholest-4-en-3-one + NADPH + H+ => H2O + NADP+ + (25R)-3-oxocholest-4-en-26-ol [RHEA:43913]
- (25R)-3-oxocholest-4-en-26-ol + NADPH + H+ + O2 => 2 H2O + (25R)-3-oxocholest-4-en-26-al + NADP+ [RHEA:43917]
- NADPH + O2 + (25R)-3-oxocholest-4-en-26-al => H2O + (25R)-Delta(4)-dafachronate + NADP+ [RHEA:43921]
- H+ + O2 + 15-methylhexadecanoate + NADPH => H2O + NADP+ + omega-hydroxy-15-methyl-hexadecanoate [RHEA:43957]
- H+ + NADPH + phytanate + O2 => NADP+ + H2O + omega-hydroxy-3,7,11,15-tetramethyl-hexadecanoate [RHEA:43953]
- O2 + (2E,6E)-farnesyl diphosphate + H+ + NADPH => H2O + (2E,6E)-omega-hydroxy-farnesyl diphosphate + NADP+ [RHEA:43989]
- (2E,6E)-farnesol + O2 + H+ + NADPH => (2E,6E)-omega-hydroxy-farnesol + H2O + NADP+ [RHEA:43985]
- NADPH + (2E,6E,10E)-geranylgeraniol + H+ + O2 => H2O + NADP+ + (2E,6E,10E)-omega-hydroxy-geranylgeraniol [RHEA:43993]
- O2 + NADPH + H+ + cholesterol => NADP+ + 26-hydroxycholesterol + H2O [RHEA:43837]
- 2 H+ + 26-hydroxycholesterol + O2 + 2 reduced [adrenodoxin] => 2 H2O + (3beta)-hydroxy-cholest-5-en-26-al + 2 oxidized [adrenodoxin] [RHEA:43841]
- (3beta)-hydroxy-cholest-5-en-26-al + O2 + NADPH => NADP+ + H2O + (3beta)-hydroxy-cholest-5-en-26-oate [RHEA:43845]
- 2 NADPH + H+ + (2E,6E,10E)-geranylgeraniol + 2 O2 => 3 H2O + 2 NADP+ + (2E,6E,10E)-geranylgeranate [RHEA:46109]
- 1 O2 + 1 (25S)-3-oxocholest-4-en-26-ol + 2 H+ + 2 reduced [adrenodoxin] => 2 H2O + 1 (25S)-3-oxocholest-4-en-26-al + 2 oxidized [adrenodoxin] [RHEA:51569]
- 1 O2 + 1 (25S)-3-oxocholest-4-en-26-al + 2 reduced [adrenodoxin] + 1 H+ => 1 H2O + 1 (25S)-Delta4-dafachronate + 2 oxidized [adrenodoxin] [RHEA:51573]

This is cyp124 (Methyl-branched lipid omega-hydroxylase, P9WPP3), Mycobacterium tuberculosis H37Rv.